Equation: a 2'-deoxycytidine in single-stranded DNA + H2O + H(+) = a 2'-deoxyuridine in single-stranded DNA + NH4(+)
Left side:
- a 2'-deoxycytidine in single-stranded DNA: GENERIC:12846; reactive part dCMP residue (CHEBI:85452)
- H2O [water]: CHEBI:15377; formula H2O, charge 0; SMILES O
- H(+) [hydron]: CHEBI:15378; formula H, charge 1; SMILES [H+]
Right side:
- a 2'-deoxyuridine in single-stranded DNA: GENERIC:12847; reactive part a dUMP residue (CHEBI:133902)
- NH4(+) [ammonium]: CHEBI:28938; formula H4N, charge 1; SMILES [NH4+]
Reaction SMILES (left to right): *O[C@H]1C[C@H](N2C=CC(N)=NC2=O)O[C@@H]1COP(*)(=O)[O-].[H]O[H].[H+]>>*O[C@H]1C[C@H](N2C=CC(=O)NC2=O)O[C@@H]1COP(*)(=O)[O-].[H][N+]([H])([H])[H]
Status: approved, chemically balanced.

Enzymes curated in Swiss-Prot (31 proteins, 19 organisms):
- Felis catus (Cat) (Felis silvestris catus): APOBEC3H (A9QA56; experimental; PMID:26491161); APOBEC3CA (Q4VDN5; by similarity)
- Homo sapiens (Human): APOBEC3A (P31941; experimental; PMID:16527742, PMID:20062055, PMID:20615867, PMID:21123384); APOBEC3H (Q6NTF7; experimental; PMID:16571802, PMID:29290613); APOBEC3F (Q8IUX4; experimental; PMID:17121840); APOBEC3D (Q96AK3; experimental; PMID:21835787); AICDA (Q9GZX7; experimental; PMID:18722174); APOBEC3G (Q9HC16; experimental; PMID:12808465, PMID:18288108, PMID:18849968, PMID:19153609, PMID:25542899); APOBEC3C (Q9NRW3; experimental; PMID:15466872); APOBEC3B (Q9UH17; experimental; PMID:15466872)
- Macaca mulatta (Rhesus macaque): APOBEC3H (Q19Q52); APOBEC3G (Q7YR23; experimental; PMID:12859895)
- Mus musculus (Mouse): Apobec3 (Q99J72); Aicda (Q9WVE0; experimental; PMID:12692563, PMID:23803409)
- Bos taurus (Bovine): AICDA (Q2PT36; by similarity)
- Canis lupus familiaris (Dog) (Canis familiaris): AICDA (Q75W64; by similarity)
- Chlorocebus aethiops (Green monkey) (Cercopithecus aethiops): APOBEC3G (Q7YR25; by similarity)
- Cricetulus longicaudatus (Long-tailed dwarf hamster): APOBEC3 (P60704)
- Erythrocebus patas (Red guenon) (Cercopithecus patas): APOBEC3G (Q694C5; by similarity)
- Gorilla gorilla gorilla (Western lowland gorilla): APOBEC3C (Q694B5; by similarity); APOBEC3G (Q694C1; by similarity)
- Lagothrix lagotricha (Brown woolly monkey) (Humboldt's woolly monkey): APOBEC3G (Q694B8; by similarity)
- Macaca fascicularis (Crab-eating macaque) (Cynomolgus monkey): APOBEC3G (Q694C2; by similarity)
- Macaca nigra (Celebes black macaque) (Crested black macaque): APOBEC3G (Q694C4; by similarity)
- Pan paniscus (Pygmy chimpanzee) (Bonobo): APOBEC3G (Q694B6; by similarity)
- Pan troglodytes (Chimpanzee): APOBEC3G (Q7YR24; by similarity)
- Papio anubis (Olive baboon): APOBEC3G (Q694B7; by similarity)
- Pongo pygmaeus (Bornean orangutan): APOBEC3H (Q1WBT4; by similarity); APOBEC3G (Q694C0; by similarity)
- Rattus norvegicus (Rat): Apobec3 (P60705)
- Saguinus labiatus (Red-chested mustached tamarin): APOBEC3G (Q694B9; by similarity)

Literature: PMID:19153609, PMID:17893327, PMID:18288108, PMID:18849968, PMID:12799424, PMID:17060445, PMID:17889624, PMID:12808465, PMID:19766322

Enzyme classification: EC 3.5.4.38, single-stranded DNA cytosine deaminase
Cross-references: MetaCyc RXN-13993
Rhea entry RHEA:50948.
